GlcN-Mal (cpd26618) in ModelSEED biochemistry

formula C10H16NO9, charge -1, mass 295.0; SMILES [NH3+][C@H]1[C@@H](O[C@@H](CC(=O)[O-])C(=O)[O-])O[C@H](CO)[C@@H](O)[C@@H]1O; InChIKey DFSUVSNIIHLGAX-NKQVSKEESA-M

Synonyms: (2S)-2-[(2-azaniumyl-2-deoxy-alpha-D-glucopyranosyl)oxy]butanedioate; (S)-malyl alpha-D-glucosaminide; GlcN-Mal(1-); malyl-D-glucosamine

MetaCyc CPD8J2-2; ChEBI 64871

Formed in:
- H2O + GlcNAc-Mal <=> Acetate + GlcN-Mal (rxn27004)
Consumed in:
- L-Cysteine + GlcN-Mal => H2O + BSH (rxn27005)
- ATP + L-Cysteine + GlcN-Mal => ADP + Phosphate + H+ + BSH (rxn60184)